Regulon: PuuR regulon
Species: Thermotoga lettingae TMO
Database: RegPrecise 3
Biological process: Spermidine biosynthesis
Effector: Putrescine
Regulator family: XRE
Regulator locus tag: Tlet_0752
Regulog: PuuR - Thermotogales
Regulator type: Transcription factor
Size: 3 genes in 1 operons
Method: comparative genomics reconstruction; positions are relative to the first gene's start codon

Regulated operons:
Operon puuR-speD-speE
  Sites: TTGTTGAGGATAATTGACAA at -220 (score 5.2); GTGATCAATATACTGGACAA at -62 (score 5.5)
  puuR (Tlet_0752): Predicted transcriptional regulator of spermidine biosynthesis, Xre family
  speD (Tlet_0753): S-adenosylmethionine decarboxylase proenzyme (EC 4.1.1.50), prokaryotic class 1B
  speE (Tlet_0754): Spermidine synthase (EC 2.5.1.16)
